EC 3.4.22.B69: falcipain-2 (BRENDA) (part 2 of 2)

Omotuyi, I.O.; Hamada, T. Dynamical footprint of falcipain-2 catalytic triad in hemoglobin-beta-bound state (2015), J. Biomol. Struct. Dyn., 33, 1027-1036.
Organisms: Plasmodium falciparum
Natural substrates and products: Hemoglobin + H2O -> ?
Function: physiological function (falcipain-2 is the major hemoglobinase of the hemoglobin detoxification and hemozoin polymerization complex localized in the food vacuole of the plasmodium species)
Localisation: food vacuole
Names used: FP-2

Grazioso, G.; Legnani, L.; Toma, L.; Ettari, R.; Micale, N.; De Micheli, C. Mechanism of falcipain-2 inhibition by alpha,beta-unsaturated benzo[1,4]diazepin-2-one methyl ester (2012), J. Comput. Aided Mol. Des., 26, 1035-1043.
Organisms: Plasmodium falciparum
Natural substrates and products: Hemoglobin + H2O -> ?
Inhibitors (-): E-64; methyl (2E)-4-[({(3R)-3-[({[4-chloro-2-(trifluoromethyl)phenyl]carbamoyl}oxy)methyl]-2-oxo-5-phenyl-2,3-dihydro-1H-1,4-benzodiazepin-1-yl}acetyl)amino]but-2-enoate
Ki: 0.00029 mM for E-64 (pH and temperature not specified in the publication)
Names used: FP-2

Bertoldo, J.B.; Chiaradia-Delatorre, L.D.; Mascarello, A.; Leal, P.C.; Cordeiro, M.N.; Nunes, R.J.; Sarduy, E.S.; Rosenthal, P.J.; Terenzi, H. Synthetic compounds from an in house library as inhibitors of falcipain-2 from Plasmodium falciparum (2015), J. Enzyme Inhib. Med. Chem., 30, 299-307.
Organisms: Plasmodium falciparum
Natural substrates and products: Hemoglobin + H2O -> ?
Names used: FP-2

Cotrin, S.S.; Gouvea, I.E.; Melo, P.M.; Bagnaresi, P.; Assis, D.M.; Araujo, M.S.; Juliano, M.A.; Gazarini, M.L.; Rosenthal, P.J.; Juliano, L.; Carmona, A.K. Substrate specificity studies of the cysteine peptidases falcipain-2 and falcipain-3 from Plasmodium falciparum and demonstration of their kininogenase activity (2013), Mol. Biochem. Parasitol., 187, 111-116.
Organisms: Plasmodium falciparum
Natural substrates and products: high molecular weight kininogen + H2O -> Met-Lys-bradykinin + Lys-bradykinin + bradykinin + ?
Substrates and products: Abz-KLRFSKQ-EDDnp + H2O -> ?; Abz-KLRSSKQ-EDDnp + H2O -> ?; Abz-KLRSXKQ-EDDnp + H2O -> Abz-KLRS + XKQ-EDDnp; Abz-KLRXSKQ-EDDnp + H2O -> Abz-KLR + XSKQ-EDDnp; Abz-KLXSSKQ-EDDnp + H2O -> Abz-KLX + SSKQ-EDDnp; Abz-KXRSSKQ-EDDnp + H2O -> Abz-KXR + SSKQ-EDDnp; Abz-MISLMKRPPGFSPFRSSRI-NH2 + H2O -> ? (the peptide corresponds to the Met375 to Ile393 sequence of high molecular weight kininogen. The enzyme preferentially accommodates at the S1 subsite the positively charged residue Arg, followed by Gln. At the P2 position, the enzyme shows a clear preference for the hydrophobic aliphatic residue Leu over Phe. The subsite S3 of FP-2 shows a broad specificity with slight preference of Lys in the P3 position; product: the generated fragments are KRPPGFSPFR (Lys-bradykinin, 63%), RPPGFSPFR (bradykinin, 30%), and MKRPPGFSPFR (Met-Lys-bradykinin, 7%)); Abz-XLRSSKQ-EDDnp + H2O -> Abz-XLR + SSKQ-EDDnp
Inhibitors (-): E-64
kcat/KM: 1850 mM-1 s-1 for Abz-KLRSSKQ-EDDnp (in 0.1 M sodium acetate, pH 5.5, at 37°C); 2440 mM-1 s-1 for Abz-KLRFSKQ-EDDnp (in 0.1 M sodium acetate, pH 5.5, at 37°C)
Cloning: expressed in Escherichia coli
Names used: FP-2

Alam, B.; Biswas, S. Inhibition of Plasmodium falciparum cysteine protease falcipain-2 by a human cross-class inhibitor serpinB3 A mechanistic insight (2019), Biochim. Biophys. Acta, 1867, 854-865 .
Organisms: Plasmodium falciparum
Protein: Q9N6S8
Substrates and products: VLK-4-nitroanilide + H2O -> VLK + 4-nitronaniline
Inhibitors (-): SERPINB3 (potent cross-class inhibitor of cysteine cathepsins L, K, S and papain, inhibits proteolytic activities as well as specific hemoglobinolytic activity of FP2 via noncovalent interaction. Disease state mutant serpin-Gly351Ala displays better anti-protease activity against FP2)
Ki: 0.000338 mM for SERPINB3 (pH not specified in the publication, temperature not specified in the publication)
Crystal structure: docking of serpinB3
Cloning: expression in Escherichia coli

Chakka, S.K.; Kalamuddin, M.; Sundararaman, S.; Wei, L.; Mundra, S.; Mahesh, R.; Malhotra, P.; Mohmmed, A.; Kotra, L.P. Identification of novel class of falcipain-2 inhibitors as potential antimalarial agents (2015), Bioorg. Med. Chem., 23, 2221-2240 .
Organisms: Plasmodium falciparum
Protein: Q9N6S8
Substrates and products: benzyloxycarbonyl-Phe-Arg-7-amido-4-methylcoumarin + H2O -> benzyloxycarbonyl-Phe-Arg + 7-amino-4-methylcoumarin
Inhibitors (-): N-((S)-1-(((S)-1-(((S)-1-(2-((4-fluorophenoxy)methyl)-4,5-dihydro-1H-imidazol-1-yl)-3-(1H-indol-3-yl)-1-oxopropan-2-yl)amino)-4-methyl-1-oxopentan-2-yl)amino)-4-methyl-1-oxopentan-2-yl)piperidine-1-carboxamide (compound inhibits the growth of the drug resistant parasite Dd2. IC50 value for strain 3D/ 0.0055 mM); N-((S)-1-(((S)-1-(((S)-2-((S)-2-((4-fluorophenoxy)methyl)pyrrolidin-1-yl)-2-oxo-1-phenylethyl)amino)-4-methyl-1-oxopentan-2-yl)amino)-4-methyl-1-oxopentan-2-yl)morpholine-4-carboxamide (compound exhibits potent anti-parasitic activity and a 7- to 12fold higher potency against drug resistant Dd2 and MCamp isolates, than the laboratory strain 3D7. IC50 value for strain 3D7 0.0009 mM)
Ki: 0.0002 mM for N-((S)-1-(((S)-1-(((S)-1-(2-((4-fluorophenoxy)methyl)-4,5-dihydro-1H-imidazol-1-yl)-3-(1H-indol-3-yl)-1-oxopropan-2-yl)amino)-4-methyl-1-oxopentan-2-yl)amino)-4-methyl-1-oxopentan-2-yl)piperidine-1-carboxamide (pH 5.5, 23°C); 0.0011 mM for N-((S)-1-(((S)-1-(((S)-2-((S)-2-((4-fluorophenoxy)methyl)pyrrolidin-1-yl)-2-oxo-1-phenylethyl)amino)-4-methyl-1-oxopentan-2-yl)amino)-4-methyl-1-oxopentan-2-yl)morpholine-4-carboxamide (pH 5.5, 23°C)

Nizi, E.; Sferrazza, A.; Fabbrini, D.; Nardi, V.; Andreini, M.; Graziani, R.; Gennari, N.; Bresciani, A.; Paonessa, G.; Harper, S. Peptidomimetic nitrile inhibitors of malarial protease falcipain-2 with high selectivity against human cathepsins (2018), Bioorg. Med. Chem. Lett., 28, 1540-1544 .
Organisms: Plasmodium falciparum
Protein: Q9N6S8
Inhibitors (-): N-[(2S)-1-[(1-cyanocyclopropyl)amino]-1-oxo-3-(pyridin-3-yl)propan-2-yl]-3-(1H-imidazol-2-yl)benzamide (P2-modified aminonitrile based inhibitor, not cytotoxic to either cancer (HeLa) or normal (Huvec) human cell lines); N-[(2S)-1-[(1-cyanocyclopropyl)amino]-1-oxo-3-(pyridin-3-yl)propan-2-yl]-3-(1H-tetrazol-1-yl)benzamide (compound shows more than 500fold selectivity for falcipain-2 over cathepsin B, K and L and about 30fold selectivity over cathepsin S. Not cytotoxic to either cancer (HeLa) or normal (Huvec) human cell lines)
IC50: 0.0000027 mM for N-[(2S)-1-[(1-cyanocyclopropyl)amino]-1-oxo-3-(pyridin-3-yl)propan-2-yl]-3-(1H-imidazol-2-yl)benzamide (pH not specified in the publication, temperature not specified in the publication); 0.000003 mM for N-[(2S)-1-[(1-cyanocyclopropyl)amino]-1-oxo-3-(pyridin-3-yl)propan-2-yl]-3-(1H-tetrazol-1-yl)benzamide (pH not specified in the publication, temperature not specified in the publication)

Akhter, M.; Saha, R.; Tanwar, O.; Mumtaz Alam, M.; Zaman, M. Synthesis and antimalarial activity of quinoline-substituted furanone derivatives and their identification as selective falcipain-2 inhibitors (2015), Med. Chem. Res., 24, 879-890 .
Organisms: Plasmodium falciparum
Protein: Q9N6S8
Substrates and products: benzyloxycarbonyl-Phe-Arg-7-amido-4-methylcoumarin + H2O -> benzyloxycarbonyl-Phe-Arg + 7-amino-4-methylcoumarin
Inhibitors (-): 3-((2-chloro-6-methoxyquinolin-3-yl)methylene)-5-(2,4-dimethylphenyl)furan-2(3H)-one (IC50 value on parasite 0.50 microg/ml); 3-((2-chloro-6-methoxyquinolin-3-yl)methylene)-5-(4-chlorophenyl)furan-2(3H)-one (IC50 value on parasite 0.61 micro/ml)
Crystal structure: molecular docking of inhibitors

Ghogomu, J.; Nkungli, N. DFT studies and topological analyses of electron density on acetophenone and propiophenone thiosemicarbazone derivatives as covalent inhibitors of falcipain-2, a major Plasmodium falciparum cysteine protease (2017), Phys. Chem. Res., 5, 795-817 .
Organisms: Plasmodium falciparum
Protein: Q9N6S8
Inhibitors (-): amino[(2E)-2-[1-(4-methoxyphenyl)ethylidene]hydrazinyl]methanethiol; density functional theory calculations of binding of different derivatives of acetophenone thiosemicarbazone and propiophenone thiosemicarbazone acting as inhibitors reveal covalent interaction between the thiocarbonyl carbon of the thiosemicarbazone moiety and the thiolate sulfur of the active site cysteine residue of falcipain-2. Acetophenone thiosemicarbazone and propiophenone thiosemicarbazone derivatives are potential reversible covalent inhibitors of falcipain-2